Oxidized flavoprotein (cpd12264) in ModelSEED biochemistry

KEGG C03161

Formed in:
- O2 + Testosterone + Reduced flavoprotein <=> H2O + 7alpha-Hydroxytestosterone + Oxidized flavoprotein (rxn06176, EC 1.14.14.1)
- O2 + Melatonin + Reduced flavoprotein <=> H2O + 6-Hydroxymelatonin + Oxidized flavoprotein (rxn06427, EC 1.14.14.1)
- O2 + Carboxylic acid + Reduced flavoprotein <=> H2O + Oxidized flavoprotein + alpha-Hydroxy fatty acid (rxn06596, EC 1.14.14.1)
- O2 + RH + Reduced flavoprotein <=> H2O + ROH + Oxidized flavoprotein (rxn06597, EC 1.14.14.1)
- O2 + Androstenedione + Reduced flavoprotein <=> H2O + 19-Hydroxyandrostenedione + Oxidized flavoprotein (rxn11954, EC 1.14.14.1, 1.14.14.14)
- O2 + Testosterone + Reduced flavoprotein <=> H2O + 19-Hydroxytestosterone + Oxidized flavoprotein (rxn11958, EC 1.14.14.1)
- O2 + 19-Hydroxyandrostenedione + Reduced flavoprotein <=> 2 H2O + 19-Oxoandrostendione + Oxidized flavoprotein (rxn12000, EC 1.14.14.1)
- O2 + 19-Hydroxytestosterone + Reduced flavoprotein <=> 2 H2O + Oxidized flavoprotein + 19-Oxotestosterone (rxn12001, EC 1.14.14.1)
- O2 + Tegafur + Reduced flavoprotein <=> H2O + 5-FU + Oxidized flavoprotein + Succindialdehyde (rxn12024, EC 1.14.14.1)
- 2 O2 + 2 Reduced flavoprotein + Irinotecan <=> 2 H2O + 2 Oxidized flavoprotein + NPC + Glutaral (rxn12029, EC 1.14.14.1)
- O2 + Codeine + Reduced flavoprotein <=> H2O + Formaldehyde + Oxidized flavoprotein + Norcodeine (rxn12031, EC 1.14.14.1)
- O2 + Morphine + Reduced flavoprotein <=> H2O + Formaldehyde + Normorphine + Oxidized flavoprotein (rxn12032, EC 1.14.14.1)
- O2 + DNTP + Reduced flavoprotein <=> H2O + S + Paraoxon + Oxidized flavoprotein (rxn13961, EC 1.14.14.1)
- O2 + Reduced flavoprotein + Typhasterol <=> H2O + Oxidized flavoprotein + 7-Oxatyphasterol (rxn14110, EC 1.14.14.-)
- O2 + Reduced flavoprotein + Teasterone <=> H2O + Oxidized flavoprotein + 7-Oxateasterone (rxn14166, EC 1.14.14.-)
- O2 + Androstenedione + Reduced flavoprotein <=> H2O + 7alpha-Hydroxyandrostenedione + Oxidized flavoprotein (rxn14289, EC 1.14.14.1)
- O2 + Carboxylic acid + Reduced flavoprotein <=> H2O + Oxidized flavoprotein + omega-Hydroxy fatty acid (rxn14317, EC 1.14.15.3)
- O2 + Geraniol + Reduced flavoprotein <=> H2O + Oxidized flavoprotein + 8-Hydroxygeraniol (rxn14390, EC 1.14.13.152)
- O2 + Reduced flavoprotein + Isopentenyl-ATP <=> H2O + Oxidized flavoprotein + trans-Zeatin riboside triphosphate (rxn15712)
- O2 + Reduced flavoprotein + Isopentenyl-ADP <=> H2O + Oxidized flavoprotein + trans-Zeatin riboside diphosphate (rxn15713)
- O2 + Isopentenyl-AMP + Reduced flavoprotein <=> H2O + Oxidized flavoprotein + trans-Zeatin riboside monophosphate (rxn15714)
- O2 + Reduced flavoprotein + Isopentenyl adenosine <=> H2O + Oxidized flavoprotein + trans-Zeatin riboside (rxn15715)
- O2 + N6-Dimethylallyladenine + Reduced flavoprotein <=> H2O + Zeatin + Oxidized flavoprotein (rxn15716)
- O2 + Reduced flavoprotein + Fatty acid <=> H2O + Oxidized flavoprotein + omega-Hydroxy fatty acid (rxn39290)
- O2 + Reduced flavoprotein + Fatty acid <=> H2O + Oxidized flavoprotein + alpha-Hydroxy fatty acid (rxn39445)
- O2 + Reduced flavoprotein + 6-Deoxocastasterone <=> H2O + Oxidized flavoprotein + 6alpha-Hydroxy-castasterone (rxn39808)
- O2 + Reduced flavoprotein + 6alpha-Hydroxy-castasterone <=> 2 H2O + Oxidized flavoprotein + Castasterone (rxn39809)
- 2 O2 + 2 Reduced flavoprotein + 6-Deoxoteasterone <=> 3 H2O + 2 Oxidized flavoprotein + Teasterone (rxn39810)
- 2 O2 + 2 Reduced flavoprotein + 3-Dehydro-6-deoxoteasterone <=> 3 H2O + 2 Oxidized flavoprotein + 3-Dehydroteasterone (rxn39811)
- 2 O2 + 2 Reduced flavoprotein + 6-Deoxotyphasterol <=> 3 H2O + 2 Oxidized flavoprotein + Typhasterol (rxn39812)
- 3 O2 + Testosterone + 3 Reduced flavoprotein <=> 4 H2O + Formate + Estradiol + 3 Oxidized flavoprotein (rxn40291)
- 3 O2 + Androstenedione + 3 Reduced flavoprotein <=> 4 H2O + Formate + Estrone + 3 Oxidized flavoprotein (rxn40294)
- 2 O2 + 2 Reduced flavoprotein + 6-Deoxocastasterone <=> 3 H2O + 2 Oxidized flavoprotein + Castasterone (rxn40412)
- 3 O2 + 3 Reduced flavoprotein + 6-Deoxocastasterone <=> 4 H2O + Brassinolide + 3 Oxidized flavoprotein (rxn40424)
- 3 O2 + 3 Reduced flavoprotein + 6-Deoxotyphasterol <=> 4 H2O + 3 Oxidized flavoprotein + 7-Oxatyphasterol (rxn40425)
- 3 O2 + 3 Reduced flavoprotein + 6-Deoxoteasterone <=> 4 H2O + 3 Oxidized flavoprotein + 7-Oxateasterone (rxn40426)
Consumed in:
- H2O + Formate + Estrone + Oxidized flavoprotein <=> O2 + 19-Oxoandrostendione + Reduced flavoprotein (rxn11956, EC 1.14.14.1)
- H2O + Formate + Estradiol + Oxidized flavoprotein <=> O2 + Reduced flavoprotein + 19-Oxotestosterone (rxn11975, EC 1.14.14.1)
- H2O + Formaldehyde + Morphine + Oxidized flavoprotein <=> O2 + Codeine + Reduced flavoprotein (rxn11992, EC 1.14.14.1)
- NADPH + H+ + Oxidized flavoprotein <=> NADP + Reduced flavoprotein (rxn12190, EC 1.6.2.4)